The Metal-Organic Framework Exoskeleton (MOF-E) Family (TC 1.D.161)
============================================================

Transporter Classification Database family. Class 1: Channels/Pores; subclass 1.D: Non-Ribosomally Synthesized Channels.

The Metal-Organic Framework Exoskeleton (MOF-E) Family Mammalian cells are promising agents for cell therapy, diagnostics, and drug delivery. For full utilization of the cells, development of an exoskeleton may be beneficial to protecting the cells against the environmental stresses and cytotoxins to which they are susceptible. Ha et al. 2021 reported a rapid single-step method for growing metal-organic framework (MOF) exoskeletons on a mammalian cell surface under cytocompatible conditions. The MOF exoskeleton coating on the mammalian cells was developed via a one-pot biomimetic mineralization process. With the exoskeleton on, the cells were successfully protected against a cell protease (i.e., Proteinase K), whereas smaller-sized nutrient transport across the exoskeleton was maintained. Vital cellular activities mediated by transmembrane GLUT transporter proteins were unaffected by MOF exoskeleton formation on the cell surfaces. This ability to control the access of specific molecules to a single cell through the porous exoskeleton, along with the cytoprotection provided, should be valuable for biomedical applications of mammalian cells (Ha et al. 2021).